Organism: Arabidopsis thaliana
Source: PlantGSEA

Genes (74):
FRA8, PRHA, NAC070, PHT4;5, RXF12, MLO6, RAB1A, ATH1, AT2G47050, AT5G01050, DAZ2, MLO12, LAC11, LAC17, PSK5, PUB24, MLO1, TT10, SUS5, TGH, ASB1, SP1L3, S1P, RPS5A, ASA1,
NAC015, NUC-L1, ARGAH1, BIN4, LTP, PUB22, ARR6, PRR3, MLO13, SUS6, ARGAH2, IRX12, PSK2, OFP3, PLDDELTA, LAC2, MLO2, MLO5, CDC48, LTP5, LAC10, LAC14, E2F1, SUS3, MLO3,
AT1G22270, AT3G46960, PTR1, P5CS2, OCT1, SQS2, PUB23, LTP6, KNAT3, MPB2C, CKX6, AT4G29650, PSK4, PLP3a, LP1, SERAT1;1, AT1G18280, MLO4, SUS1, SERAT2;2, RALF1, INT4, SHP1, PSK3

Gene list: COTYLEDON_VASCULAR_SYSTEM
PO:0000035 cotyledon vascular system
Collection: other
